MNXR198814: ATP:FMN adenylyltransferase

Reaction: diphosphate (MNXM11) + FAD (MNXM1364149) = FMN (MNXM1364147) + H(+) (MNXM1) + ATP (MNXM3)
Mass and charge balanced.
EC numbers: 2.7.7.2 (FAD synthase)

The same reaction in each source database:
- BiGG AFAT (ATP:FMN adenylyltransferase): Flavin adenine dinucleotide oxidized + Diphosphate = ATP C10H12N5O13P3 + FMN C17H19N4O9P + 2 H+
- BiGG FMNAT (FMN adenylyltransferase): Flavin adenine dinucleotide oxidized + Diphosphate = ATP C10H12N5O13P3 + FMN C17H19N4O9P + H+
- BiGG FMNAT_1 (FMN adenylyltransferase): Flavin adenine dinucleotide oxidized + Diphosphate = ATP C10H12N5O13P3 + FMN C17H19N4O9P
- BiGG FMNAT_h (FMN adenylyltransferase): Flavin adenine dinucleotide oxidized + Diphosphate = ATP C10H12N5O13P3 + H+ + FMN C17H19N4O9P
- BiGG FMNATm (FMN adenylyltransferase): Flavin adenine dinucleotide oxidized + Diphosphate = ATP C10H12N5O13P3 + FMN C17H19N4O9P + H+
- KEGG R00161 (ATP:FMN adenylyltransferase): ATP + FMN <=> Diphosphate + FAD
- SABIO-RK 390: ATP + Riboflavin-5-phosphate = Diphosphate + FAD
- ModelSEED rxn00122 (ATP:FMN adenylyltransferase; FAD pyrophosphorylase; FAD synthetase; FADS; FMN adenylyltransferase; FMNadenylyltransferase; R00161; adenosine triphosphate-riboflavin mononucleotide transadenylase; adenosine triphosphate-riboflavine mononucleotide transadenylase; flavin adenine dinucleotide synthetase; riboflavin adenine dinucleotide pyrophosphorylase; riboflavin mononucleotide adenylyltransferase; riboflavine adenine dinucleotide adenylyltransferase): ATP + FMN = PPi + FAD
- ModelSEED rxn30210 (FAD synthetase; ATP:FMN adenylyltransferase; FAD pyrophosphorylase; FADS; FMN adenylyltransferase; FMNadenylyltransferase; U80; adenosine triphosphate-riboflavin mononucleotide transadenylase; adenosine triphosphate-riboflavine mononucleotide transadenylase; flavin adenine dinucleotide synthetase; riboflavin adenine dinucleotide pyrophosphorylase; riboflavin mononucleotide adenylyltransferase; riboflavine adenine dinucleotide adenylyltransferase): ATP + FMN = PPi + FAD
- ModelSEED rxn33129 (FADSYN-RXN.d; ATP:FMN adenylyltransferase; FAD pyrophosphorylase; FAD synthetase; FADS; FMN adenylyltransferase; FMNadenylyltransferase; adenosine triphosphate-riboflavin mononucleotide transadenylase; adenosine triphosphate-riboflavine mononucleotide transadenylase; flavin adenine dinucleotide synthetase; riboflavin adenine dinucleotide pyrophosphorylase; riboflavin mononucleotide adenylyltransferase; riboflavine adenine dinucleotide adenylyltransferase): ATP + FMN = PPi + FAD
- VMH FMNAT: h + ATP + FMN => Diphosphate + Flavin adenine dinucleotide oxidized
